Pathway: polypeptide chain elongation
Organism: Saccharomyces cerevisiae (strain YJM789) (Baker's yeast)

Class: Protein biosynthesis

Member: Elongation factor G, mitochondrial, gene MEF1, UniProt A7A0X4
  Location: Mitochondrion
  Function: Mitochondrial GTPase that catalyzes the GTP-dependent ribosomal translocation step during translation elongation. During this step, the ribosome changes from the pre-translocational (PRE) to the post-translocational (POST) state as the newly formed A-site-bound peptidyl-tRNA and P-site-bound deacylated tRNA move to the P and E sites, respectively. Catalyzes the coordinated movement of the two tRNA molecules, the mRNA and conformational changes in the ribosome.
  Evidence for the pathway: by sequence model
